Organism: Homo sapiens
Source: DisGeNet, disease

Members (13):
1. ACTA2, CASP3, COMMD1, HGF, KRT18, KRT19, KRT7, KRT8, MET, MKI67, SMAD2, STAT3, TGFB1

Category: Copper-Overload Cirrhosis